MNXR123722: steroid 17alpha-monooxygenase

Reaction: a reduced flavin (MNXM728238) + pregnenolone (MNXM735193) + O2 (MNXM735438) = an oxidized flavin (MNXM729100) + 17alpha-hydroxypregnenolone (MNXM730460) + H2O (WATER)
Not balanced or not checked.
EC numbers: 1.14.14.19 (steroid 17alpha-monooxygenase)

The same reaction in each source database:
- MetaCyc RXN66-340: pregnenolone + a reduced [NADPH-hemoprotein reductase] + dioxygen => 17-alpha-hydroxypregnenolone + an oxidized [NADPH-hemoprotein reductase] + H2O
